# UCN2
Organism: Homo sapiens
Identifier: Q96RP3
Protein name: Urocortin-2

Regulation collected from pathway and interaction resources:
- E2F4 (Transcription factor E2F4) regulates transcription of UCN2 [HTRIdb; PMID 17531812]
- MYC (Myc proto-oncogene protein) induces transcription of UCN2 [TFactS; PMID 11085504]
- 7SL acts on UCN2 [lncrnadb; PMID 6196367]

Intercellular roles and location: ecm, intracellular, ligand, secreted